Sulfur metabolism in an organism that the file does not name
Subsystem of Published model iCR744, a genome-scale metabolic model of an organism that the file does not name. It holds 1 reaction and 2 genes.
The model file names no subsystems; reactions are grouped by the subsystem or pathway that their identifiers have in BiGG, VMH, KEGG or MetaCyc, so a group may be only a fragment of its pathway.

1. FMN-dependent monooxygenase (sulfoacetate) (FDMO5)
   fmnRD + o2 + sula → fmn + glx + h2o + h + so3  (cytoplasm)
   Genes: Rfer_1780 or Rfer_1777

Genes: Rfer_1780, Rfer_1777